Reaction: nostocyclopeptide A1 [side 1] + H(+) [side 1] + ADP [side 1] + phosphate [side 1] = nostocyclopeptide A1 [side 2] + ATP [side 1] + H2O [side 1]
Mass and charge balanced. Transport between compartments.
Compounds:
- nostocyclopeptide A1 (MNXM1108410; metacycM:CPD-10372), C37H56N8O9, charge 0, SMILES CC[C@H](C)[C@@H]1NC(=O)[C@@H](CCC(N)=O)NC(=O)CNC(=O)[C@H](CC2=CC=C(O)C=C2)/N=C\[C@H](CC(C)C)NC(=O)[C@@H]2C[C@H](C)CN2C(=O)[C@H](CO)NC1=O
- H(+) (MNXM1; mnx:PROTON), H, charge 1, SMILES [H+]
- ADP (MNXM40333; chebi:456216), C10H12N5O10P2, charge -3, SMILES NC1=NC=NC2=C1N=CN2[C@@H]1O[C@H](COP(=O)([O-])OP(=O)([O-])[O-])[C@@H](O)[C@H]1O
- phosphate (MNXM9; chebi:43474), HO4P, charge -2, SMILES [H]OP(=O)([O-])[O-]
- ATP (MNXM3; chebi:30616), C10H12N5O13P3, charge -4, SMILES NC1=NC=NC2=C1N=CN2[C@@H]1O[C@H](COP(=O)([O-])OP(=O)([O-])OP(=O)([O-])[O-])[C@@H](O)[C@H]1O
- H2O (WATER; mnx:WATER), H2O, charge 0, SMILES [H]O[H]

The same reaction in each source database:
- ModelSEED: H2O [inside] + ATP [inside] + Nostocyclopeptide A1 [outside] = ADP [inside] + Phosphate [inside] + H+ [inside] + Nostocyclopeptide A1 [inside]

Names: oligopeptide-transporting ATPase; 3.6.3.23-RXN.ce.metaexp.CPD-10372_CPD-10372; ATP phosphohydrolase (oligopeptide-importing); oligopeptide permease
EC numbers: 3.6.3.23 (Transferred entry: 7.4.2.6)
Source identifiers: ModelSEED rxn18595
MetaNetX MNXR174908
